OR5L2 (olfactory receptor, family 5, subfamily L, member 2)
Signalling relations curated in SPIKE. Organism: Homo sapiens.

- Member of: Olfactory receptors-F5 (family)